kaempferol diglycoside biosynthesis (pollen-specific)

Source: MetaCyc pathway diagram

Processes:
1. kaempferol + UDP-α-D-galactose => H+ + UDP + trifolin
   catalysed by: flavonol 3-O-β-D-galactosyltransferase (inhibited by 2-(3-benzoylphenyl)-3,5,7-trihydroxychromen-4-one)
2. trifolin + UDP-α-D-glucose => UDP + H+ + kaempferol 3-O-β-D-glucosylgalactoside
   catalysed by: flavonol 3-O-β-D-galactoside-2"-O-glucosyltransferase (inhibited by Zn2+, Cu2+)

Identifier: PWY-7191
